Caption: Overview of DEGs involved in central carbon metabolic pathway in PI1 and PI2 in comparison to BI. Up-regulated or down-regulated genes (padj < 0.01) are depicted with up or down arrow (black arrow stands for PI1, red arrow indicates PI2), respectively. A dash line indicates no significant change in comparison to BI.
Paper: Transcriptomic Analysis of the Influence of Methanol Assimilation on the Gene Expression in the Recombinant Pichia pastoris Producing Hirudin Variant 3. Tao Li, et al. Genes (Basel). 2019 Aug;10(8):606. PMC6722669, F2
Pathway figure: Overview of DEGs involved in central carbon metabolic pathway in PI1 and PI2 in comparison to BI
